Chorismate biosynthesis in Campylobacter jejuni subsp. jejuni serotype O:23/36 (strain 81-176)

Class: Metabolic intermediate biosynthesis

Sub-pathway: chorismate from D-erythrose 4-phosphate and phosphoenolpyruvate
Step 2 of 7: 3-dehydroquinate synthase, gene aroB (CJJ81176_1026), UniProt A1VZZ6, EC 4.2.3.4
  7-phospho-2-dehydro-3-deoxy-D-arabino-heptonate = 3-dehydroquinate + phosphate [RHEA:21968]
  Cofactors: Co(2+), Zn(2+), NAD(+)
  Location: Cytoplasm
  Function: Catalyzes the conversion of 3-deoxy-D-arabino-heptulosonate 7-phosphate (DAHP) to dehydroquinate (DHQ).
  Evidence for the pathway: by sequence model
Step 3 of 7: 3-dehydroquinate dehydratase, gene aroQ (CJJ81176_0104), UniProt A1VXF1, EC 4.2.1.10
  3-dehydroquinate = 3-dehydroshikimate + H2O [RHEA:21096]
  Function: Catalyzes a trans-dehydration via an enolate intermediate.
  Evidence for the pathway: by sequence model
Step 6 of 7: 3-phosphoshikimate 1-carboxyvinyltransferase, gene aroA (CJJ81176_0904), UniProt A1VZM9, EC 2.5.1.19
  3-phosphoshikimate + phosphoenolpyruvate => 5-O-(1-carboxyvinyl)-3-phosphoshikimate + phosphate [RHEA:21256]
  Location: Cytoplasm
  Evidence for the pathway: by sequence model
Step 7 of 7: Chorismate synthase, gene aroC (CJJ81176_1625), UniProt A1W1N6, EC 4.2.3.5
  5-O-(1-carboxyvinyl)-3-phosphoshikimate = chorismate + phosphate [RHEA:21020]
  Cofactors: FMNH2
  Evidence for the pathway: by sequence model
